Pathway figure: Relationship between Fe deficiency responses in dicots and responses to pathogens (necrotrophs or biotrophs that elicit SAR) or to beneficial microbes that elicit ISR
Paper: Induced Systemic Resistance (ISR) and Fe Deficiency Responses in Dicot Plants. Francisco J. Romera, et al. Front Plant Sci. 2019;10:287. PMC6421314, F1
Candidate Homo sapiens genes, from OCR of the figure and alias matching: WNK3, COMP, NPR1

Caption: Relationship between Fe deficiency responses in dicots and responses to pathogens (necrotrophs or biotrophs that elicit SAR) or to beneficial microbes that elicit ISR. Microbes can produce Microbe-Associated Molecular Patterns (MAMPs) or Pathogen-Associated Molecular Patterns (PAMPs), like flagellin, that are perceived by PRRs, or other elicitors, like Volatile Organic Compounds (VOCs), or siderophores, that are perceived by Rs (some of them unknown). In some cases, microbes themselves can produce hormones, like auxin, that are perceived by HRs. After the perception of the eliciting or hormonal signals by receptors, there is activation of signaling pathways including hormones that lead to the activation of the different responses. In the case of Fe, BTS binds Fe (probably a chelated form of Fe) and, in this way, blocks the signaling pathway leading to the activation of Fe deficiency responses. In several of these pathways (responses to necrotrophs, ISR and Fe deficiency) ET plays a key role. Roots can also release different metabolites, like coumarins, that can shape the rhizosphere microbiome. In gray are components whose participation in the process is not yet clear. BTS (Brutus protein), def. comp. (defensive compounds), ET (Ethylene), Fe def. resp. (Fe deficiency responses), HRs (Hormonal Receptors), ISR (Induced Systemic Resistance), JA (Jasmonic Acid), LPS (Lipopolysaccharides), MAMPs (Microbe-Associated Molecular Patterns), NPR1 (Nonexpressor of PR genes1), PAMPs (Pathogen-Associated Molecular Patterns), PDF1 (Plant Defensin), PRs (Pathogenic-Related proteins), PRRs (Pattern Recognition Receptors), SA (Salicylic Acid), Rs (Receptors), SAR (Systemic Acquired Resistance), VOCs (Volatile Organic Compounds). Based on , ; ; ; ; .
